SFTPD
Type: protein
Organism: Homo sapiens
Identifier: P35247
Protein name: Pulmonary surfactant-associated protein D

Curated causal relations that act on it:
CEBPA (CCAAT/enhancer-binding protein alpha) increases the expression of SFTPD by transcriptional regulation.
  Evidence (PMID 11912209; Homo sapiens, NCI-H441 cell): Cotransfection of C/EBPalpha, C/EBPbeta, or C/EBPdelta cDNA in H441 lung adenocarcinoma cells significantly increased the luciferase activity of a wild-type SP-D promoter construct containing 698 bp of upstream sequence (SS698). Transfection of C/EBP also increased the level of endogenous SP-D mRNA in H441 cells  Thus, interactions among C/EBP elements in the near-distal promoter can modulate the promoter activity of SP-D.

CEBPB (CCAAT/enhancer-binding protein beta) increases the expression of SFTPD by transcriptional regulation.
  Evidence (PMID 11912209; Homo sapiens, NCI-H441 cell): Cotransfection of C/EBPalpha, C/EBPbeta, or C/EBPdelta cDNA in H441 lung adenocarcinoma cells significantly increased the luciferase activity of a wild-type SP-D promoter construct containing 698 bp of upstream sequence (SS698). Transfection of C/EBP also increased the level of endogenous SP-D mRNA in H441 cells  Thus, interactions among C/EBP elements in the near-distal promoter can modulate the promoter activity of SP-D.

CEBPG (CCAAT/enhancer-binding protein gamma) increases the expression of SFTPD by transcriptional regulation.
  Evidence (PMID 11912209; Homo sapiens): Cotransfection of C/EBPalpha, C/EBPbeta, or C/EBPdelta cDNA in H441 lung adenocarcinoma cells significantly increased the luciferase activity of a wild-type SP-D promoter construct containing 698 bp of upstream sequence (SS698). Transfection of C/EBP also increased the level of endogenous SP-D mRNA in H441 cells  Thus, interactions among C/EBP elements in the near-distal promoter can modulate the promoter activity of SP-D.